Organism: Escherichia coli K-12 MG1655
Source: EcoCyc 27.1

Steps:
1. DNA-binding transcriptional dual regulator BtsR [in] + BtsS-N-phospho-L-histidine [membrane] <=> Phosphorylated DNA-binding transcriptional dual regulator BtsR [in] + high-affinity pyruvate receptor [membrane] (EC 2.7.99; location: inner membrane (sensu Gram-negative Bacteria))
   no enzyme is linked to this step in the database
2. high-affinity pyruvate receptor [membrane] + ATP [in] => BtsS-N-phospho-L-histidine [membrane] + ADP [in] (EC 2.7.13.3; location: inner membrane (sensu Gram-negative Bacteria))
   no enzyme is linked to this step in the database

Genes (2): btsR, btsS

Pathway name: BtsSR Two-Component Signal Transduction System

Identifier: PWY0-1559
Synonyms: BtsSR; BtsSR TCS; YehUT
Pathway class: Signal transduction pathways
Evidence: computational, experimental
References: PMID 30420452, 31596659, 31834370, 9205844, 22685278, 24659770

Summary:
BtsSR is a two-component system (TCS) that senses nutrient limitation and induces expression of btsT encoding a high-affinity pyruvate:H+ symporter. BtsSR responds to extracellular pyruvate levels via BtsS, a high affinity pyruvate receptor. Cross-talk between the BtsSR TCS and the PyrSR TCS has been demonstrated and the two systems are proposed to constitute a pyruvate signaling network that fine tunes the use of available carbon sources [PMID 24659770, 28469239] (see also [PMID 29038258]). Resuscitation of cold-stressed, viable but nonculturable (VBNC) cells with pyruvate requires the BtsSR and PyrSR signaling network [PMID 30420452]. 

BtsS is an inner membrane protein and member of the 5TM-Lyt (5 transmembrane receptors of the LytS-YhcK type) group of bacterial receptors [PMID 22685278, 12914674]. BtsS binds pyruvate specifically and with high affinity [PMID 28469239]; BtsS forms a signaling system with BtsR - a LytTR-like response regulator which regulates expression of btsT [PMID 22685278, 24659770, 24225317, 29061664]. The BtsSR system is activated at the onset of stationary phase during growth in media containing peptides and amino acids as carbon source [PMID 22685278, 24659770]. Activated BtsSR has a negative effect on the expression of yhjX - the target of the PyrSR TCS [PMID 24659770]. 

Please note: a putative phosphoryation site has been identified in BtsS and mutation of this histidine residue prevents induction of btsT; however autophosphorylation of this residue has not been identified possibly due to a defect within the ATP binding region of this protein (see [PMID 28469239]). Transphosphorylation of BtsR by phosphorylated BtsS has been demonstrated in vitro [PMID 15522865].
